EC 2.5.1.134, cystathionine beta-synthase (O-acetyl-L-serine) (SABIO-RK enzyme)
Class: Transferases > Transferring alkyl or aryl groups, other than methyl groups > Transferring alkyl or aryl groups, other than methyl groups

Reactions measured:
- L-Homocysteine + O-Acetyl-L-serine <-> Acetate + L-Cystathionine